# PCDHB10
Organism: Homo sapiens
Protein name: Protocadherin beta-10

Ligands in cell-cell communication lists:
- PCDHB10 (Protocadherin beta-10): listed by CellChatDB v2, ConnectomeDB2025; PCDH signalling; cell-cell contact; inferred from the human pair; PMID 35253643, 32694982, 25171406